Candidate Homo sapiens genes, from OCR of the figure and alias matching: PRKAR1B, NMUR1, PRKAR2B, PRKACA, PRKAR1A, PRKAR2A, PRKACG, PRKACB

Caption: Bb α-toxin bound to BmGRK2, a key GPCR regulatory kinase, affecting the modulation of GPCRs signaling pathway, leaded to a continuous up-regulation of downstream activity, which stimulates Gαs, promotes production of cAMP, and activates PKA. In turn, PKA activation alters effectors that disturb homeostasis and many fundamental biological process that destroy midgut cells, inducing larvae death (pathway 1). Alternatively, Bb α-toxin bound to BmGRK2 may also alter the signals downstream of receptor tyrosine kinases (RTKs) that are involved in cell cycle phases, but whether these signaling pathways participate in the Bb α-toxin pathogenic mechanism is unknown (pathway 2). Activation of some other signaling pathway is not through pathway 1 or pathway 2 but through other unknown receptors (pathway 3) in Bb α-toxin pathogenic mechanism. All of these pathways work together, leading to cell death.
Paper: Bacillus bombysepticus α-Toxin Binding to G Protein-Coupled Receptor Kinase 2 Regulates cAMP/PKA Signaling Pathway to Induce Host Death. Ping Lin, et al. PLoS Pathog. 2016 Mar;12(3):e1005527. PMC4811588, Fig 7
Pathway figure: Bacillus bombysepticus Alpha-Toxin Binding to G Protein-Coupled Receptor Kinase 2 Regulates cAMP/PKA Signaling Pathway to Induce Host Death
